TRNA modification in Acinetobacter baumannii (strain AB0057)

Class: tRNA modification

Member: tRNA-cytidine(32) 2-sulfurtransferase, gene ttcA (AB57_3071), UniProt B7I610, EC 2.8.1.-
  cytidine(32) in tRNA + S-sulfanyl-L-cysteinyl-[cysteine desulfurase] + AH2 + ATP => 2-thiocytidine(32) in tRNA + L-cysteinyl-[cysteine desulfurase] + A + AMP + diphosphate + H(+) [RHEA:57048]
  Cofactors: Mg(2+), [4Fe-4S] cluster
  Location: Cytoplasm
  Evidence for the pathway: by sequence model
